# 2-hydroxypyridine 5-monooxygenase
EC 1.14.99.26
Class: Oxidoreductases > Acting on paired donors, with incorporation or reduction of molecular oxygen > Miscellaneous
Systematic name: 2-hydroxypyridine,hydrogen-donor:oxygen oxidoreductase (5-hydroxylating)
Also called: 2-hydroxypyridine oxygenase

Reaction:
2-hydroxypyridine + reduced acceptor + O2 = 2,5-dihydroxypyridine + acceptor + H2O

Reactions in KEGG:
2-Hydroxypyridine + Reduced acceptor + Oxygen <=> 2,5-Dihydroxypyridine + Acceptor + H2O (R03206)

Substrates:
2-hydroxypyridine; reduced acceptor; O2

Products:
2,5-dihydroxypyridine; acceptor; H2O

Comment:
Also oxidizes 2,5-dihydroxypyridine, but does not act on 3-hydroxypyridine, 4-hydroxypyridine or 2,6-dihydroxypyridine.

History:
EC 1.14.99.26 created 1989

References:
Sharma ML et al. Metabolism of 2-hydroxypyridine by Bacillus brevis (INA). Biol Membr 9:43-52 (1984)
